Ornithine carbamoyltransferase (gene ARCB, UniProt C0MD77, HMDBP12566); also called OTCase

Organism: Streptococcus equi subsp. zooepidemicus H70
EC: 2.1.3.3
Specific function: Reversibly catalyzes the transfer of the carbamoyl group from carbamoyl phosphate (CP) to the N(epsilon) atom of ornithine (ORN) to produce L-citrulline.
Domains: OTCace (PF00185), OTCace_N (PF02729)

Pathways:
Arginine biosynthesis (map00220); Biosynthesis of amino acids (map01230); Biosynthesis of secondary metabolites (map01110); L-arginine degradation via ADI pathway

Associated metabolites:
Carbamoyl

Gene Ontology:
Biological process: arginine deiminase pathway; arginine catabolic process to ornithine
Cellular component: cytoplasm
Molecular function: amino acid binding; ornithine carbamoyltransferase activity

References:
PMID 19325880